# Cd8a
Organism: Mus musculus
Protein name: T-cell surface glycoprotein CD8 alpha chain

Receptors in cell-cell communication lists:
- Ceacam5 (Cell adhesion molecule CEACAM5): listed by CellChatDB v2; CEACAM signalling; cell-cell contact; PMID 24104458